BirA regulon
Xanthomonas axonopodis pv. citri str. 306, RegPrecise 3

Biological process: Biotin biosynthesis
Effector: Biotin
Regulator family: BirA
Regulator locus tag: XAC4018
Regulog: BirA - Xanthomonadales
Regulator type: Transcription factor
Regulation mode: repressor
Size: 7 genes in 2 operons
Method: comparative genomics reconstruction; positions are relative to the first gene's start codon

Regulated operons:
Operon COG1040
  Site: CTGTCAACT-(16)-GGTTTACAG at 16 (score 8.4)
  COG1040 (XAC0389): competence protein F
Operon bioB-bioF-XAC0386-bioH-XAC0384-bioC
  Site: CTGTAAACC-(16)-AGTTGACAG at -93 (score 8.4)
  bioB (XAC0388): Biotin synthase (EC 2.8.1.6)
  bioF (XAC0387): 8-amino-7-oxononanoate synthase (EC 2.3.1.47)
  XAC0386: hypothetical protein
  bioH (XAC0385): Biotin synthesis protein bioH
  XAC0384: putative short chain dehydrogenase
  bioC (XAC0383): Biotin synthesis protein bioC
